Organism: Homo sapiens
Category: Metabolite Pathway / Drug Action

Description
Acrivastine is a second-generation alkylamine H1-antihistamine. H1-antihistamines interfere with the agonist action of histamine at the H1 receptor and are administered to attenuate inflammatory process in order to treat conditions such as allergic rhinitis, allergic conjunctivitis, and urticaria. Reducing the activity of the NF-κB immune response transcription factor through the phospholipase C and the phosphatidylinositol (PIP2) signalling pathways also decreases antigen presentation and the expression of pro-inflammatory cytokines, cell adhesion molecules, and chemotactic factors. Furthermore, lowering calcium ion concentration leads to increased mast cell stability which reduces further histamine release. First-generation antihistamines readily cross the blood-brain barrier and cause sedation and other adverse central nervous system (CNS) effects (e.g. nervousness and insomnia). Second-generation antihistamines are more selective for H1-receptors of the peripheral nervous system (PNS) and do not cross the blood-brain barrier. Consequently, these newer drugs elicit fewer adverse drug reactions.

Proteins
Gβ (GNB1, P62873); Protein kinase C beta type (PRKCB, P05771); Inositol 1,4,5-trisphosphate receptor type 1 (ITPR1, Q14643); Guanine nucleotide-binding protein G(q) subunit alpha (GNAQ, P50148); 1-phosphatidylinositol 4,5-bisphosphate phosphodiesterase beta-1 (PLCB1, Q9NQ66); Gγ (GNG2, P59768); Nuclear factor NF-kappa-B p105 subunit (NFKB1, P19838); Histamine H1 receptor (HRH1, P35367)

Metabolites
1,2-diacyl-sn-glycerol; Acrivastine; Calcium; Guanosine diphosphate; Guanosine triphosphate; Histamine; Inositol 1,4,5-trisphosphate; Water; phosphatidylinositol 4,5-bisphosphate

Reactions and transport
1. Transport: Calcium [Endoplasmic Reticulum] => Calcium [Cytoplasm]; transporter: Inositol 1,4,5-trisphosphate receptor type 1 (ITPR1)
2. Histamine H1 receptor (Homo sapiens)_Gαq (Homo sapiens)_Guanosine diphosphate_Gβγ (Homo sapiens) (HRH1, GNAQ, GNB1, GNG2) => Histamine_Histamine H1 receptor (Homo sapiens) (HRH1) + Guanosine triphosphate_Gαq (Homo sapiens) (GNAQ) + Gβγ (GNB1, GNG2); in Cell Membrane
3. Water + phosphatidylinositol 4,5-bisphosphate => 1,2-diacyl-sn-glycerol + Inositol 1,4,5-trisphosphate; catalysed by 1-phosphatidylinositol 4,5-bisphosphate phosphodiesterase beta-1 (PLCB1); in Cell Membrane

Regulation
[Guanosine triphosphate:Gαq] activates (+) Phospholipase C, beta 1
Histamine activates (+) [Histamine H1 receptor:Gαq:Guanosine diphosphate:Gβγ]
1,2-Diacyl-sn-glycerol activates (+) protein kinase C beta
Inositol 1,4,5-trisphosphate activates (+) Inositol 1,4,5-trisphosphate receptor type 1 (ITPR1)
protein kinase C beta activates (+) Nuclear factor NF-kappa-B p105 subunit (NFKB1)
Calcium activates (+) protein kinase C beta
Acrivastine inhibits (-) [Histamine:Histamine H1 receptor]

Linked pathways
Mast Cells Release Histamine via Histamine

References
PMID 22035879, PMID 7913608, PMID 2174351, PMID 2570003, PMID 11118617, PMID 10760467, PMID 9628581, PMID 27108799, PMID 3095147, PMID 16710414, PMID 10833460, PMID 17974005

Pathway: Acrivastine H1-Antihistamine Action (SMP0059881, PW060826)